Automatic matches of the figure's words to Homo sapiens gene names (unchecked): APOE, IL6R, ASS1, IL6

Caption: Postulated pathway of IL-6 and factors involved in the pathogenesis of dementia. Solid lines indicate pathways that have been well documented; dotted lines indicated speculative pathways. Abbreviations: Aβ, beta amyloid; IL-6R, interleukin 6 receptor; ARBs, angiotensin receptor blockers; AECIs, angiotensin-converting enzyme inhibitors; ApoE e4, apolipoprotein E e4; AD, Alzheimer's disease.
Paper: Sequence variants of interleukin 6 (IL-6) are significantly associated with a decreased risk of late-onset Alzheimer's disease. Shih-Yuan Chen, et al. J Neuroinflammation. 2012;9:21-21. PMC3315433, F2
Pathway figure: Postulated pathway of IL-6 and factors involved in the pathogenesis of dementia
